MNXR167225: tRNA (guanine(37)-N(1))-methyltransferase

Reaction: guanosine(37) in tRNA + S-adenosyl-L-methionine = N(1)-methylguanosine(37) in tRNA + S-adenosyl-L-homocysteine
Not balanced or not checked.
Compounds:
- guanosine(37) in tRNA (MNXM1089932; rheaG:10145)
- S-adenosyl-L-methionine (MNXM1363767; chebi:59789), C15H23N6O5S, charge 1, SMILES C[S+](CC[C@H]([NH3+])C(=O)[O-])C[C@H]1O[C@@H](N2C=NC3=C2N=CN=C3N)[C@H](O)[C@@H]1O
- N(1)-methylguanosine(37) in tRNA (MNXM1089933; rheaG:10147)
- S-adenosyl-L-homocysteine (MNXM1102167; chebi:57856), C14H20N6O5S, charge 0, SMILES NC1=NC=NC2=C1N=CN2[C@@H]1O[C@H](CSCC[C@H]([NH3+])C(=O)[O-])[C@@H](O)[C@H]1O
EC numbers: 2.1.1.228 (tRNA (guanine(37)-N(1))-methyltransferase)

The same reaction in each source database:
- Rhea 36899: guanosine(37) in tRNA + S-adenosyl-L-methionine = N(1)-methylguanosine(37) in tRNA + S-adenosyl-L-homocysteine + H(+)
